EC 4.1.1.15: glutamate decarboxylase

Reaction catalysed:
- L-glutamate + H(+) = 4-aminobutanoate + CO2
Other names: L-glutamate 1-carboxy-lyase
Comments:
- The brain enzyme also acts on L-cysteate, 3-sulfino-L-alanine and L-aspartate.
Class: Lyases (EC 4.-.-.-) > Carbon-carbon lyases (EC 4.1.-.-) > Carboxy-lyases (EC 4.1.1.-)
Rhea reactions: L-glutamate + H(+) = 4-aminobutanoate + CO2 (RHEA:17785)
Cofactors recorded on its proteins: pyridoxal 5'-phosphate (44), biotin (1), Mg(2+) (1), Mn(2+) (1)
Pathways recorded on its proteins:
- Cofactor biosynthesis; coenzyme A biosynthesis (1)

Swiss-Prot proteins (45 in 27 organisms):
- Aliivibrio fischeri (strain ATCC 700601 / ES114) (Vibrio fischeri): gadA (Q5E5Y7)
- Arabidopsis thaliana (Mouse-ear cress): GAD1 (Q42521), GAD2 (Q42472), GAD3 (Q9ZPS4), GAD4 (Q9ZPS3), GAD5 (Q9LSH2)
- Bos taurus (Bovine): GAD1 (Q0VCA1)
- Canis lupus familiaris (Dog) (Canis familiaris): GAD1 (A0PA85), GAD2 (Q4PRC2)
- Dictyostelium discoideum (Social amoeba): gadA (Q54VQ5), gadB (Q54IJ3)
- Drosophila melanogaster (Fruit fly): Gad1 (P20228)
- Escherichia coli (strain K12): gadA (P69908), gadB (P69910)
- Escherichia coli O157:H7: gadA (P58228), gadB (P69911)
- Escherichia coli O6:H1 (strain CFT073 / ATCC 700928 / UPEC): gadA (P69909), gadB (Q8FHG5)
- Felis catus (Cat) (Felis silvestris catus): GAD1 (P14748)
- Gallus gallus (Chicken): GLUL (P16580)
- Homo sapiens (Human): GAD1 (Q99259), GAD2 (Q05329)
- Lactococcus lactis subsp. cremoris (strain MG1363): gadB (O30418)
- Lactococcus lactis subsp. lactis (strain IL1403) (Streptococcus lactis): gadB (Q9CG20)
- Listeria innocua serovar 6a (strain ATCC BAA-680 / CLIP 11262): gadB (Q928R9), lin2528 (Q928K4)
- Listeria monocytogenes serovar 1/2a (strain ATCC BAA-679 / EGD-e): gadA (Q9F5P3), gadB (Q9EYW9), lmo2434 (Q8Y4K4)
- Mus musculus (Mouse): Gad1 (P48318), Gad2 (P48320)
- Pan troglodytes (Chimpanzee): GAD1 (Q5IS68)
- Petunia hybrida (Petunia): GAD (Q07346)
- Pongo abelii (Sumatran orangutan) (Pongo pygmaeus abelii): GAD1 (Q5R7S7)
- Psilocybe cubensis (Psychedelic mushroom) (Stropharia cubensis): PcGAD1 (A0A565D474), PcGAD2 (A0A565D475)
- Pyrococcus horikoshii (strain ATCC 700860 / DSM 12428 / JCM 9974 / NBRC 100139 / OT-3): mfnA (O58679)
- Rattus norvegicus (Rat): Gad1 (P18088), Gad2 (Q05683)
- Saccharomyces cerevisiae (strain ATCC 204508 / S288c) (Baker's yeast): GAD1 (Q04792)
- Shigella flexneri: gadA (Q83PR1), gadB (P69912)
- Solanum lycopersicum (Tomato) (Lycopersicon esculentum): P54767
- Sus scrofa (Pig): GAD1 (P48319), GAD2 (P48321)
